resolvin D1
Rattus norvegicus, Comparative Toxicogenomics Database, MeSH C518399

Interactions in context:
- resolvin D1 inhibits the reaction [Cadmium Chloride results in increased expression of BAX protein] (PMID 34405727)
- resolvin D1 inhibits the reaction [Cadmium Chloride results in decreased expression of BCL2 protein] (PMID 34405727)
- resolvin D1 inhibits the reaction [Cadmium Chloride results in increased activity of NFE2L2 protein] (PMID 34405727)
- resolvin D1 inhibits the reaction [Cadmium Chloride results in increased expression of and results in increased activity of NFE2L2 protein] (PMID 34405727)
- resolvin D1 inhibits the reaction [Cadmium Chloride results in increased expression of RELA protein] (PMID 34405727)

Effects on cell and tissue processes:
- resolvin D1 inhibits the reaction [[Cadmium Chloride affects glutathione metabolic process] which results in decreased abundance of Glutathione], in Hippocampus (PMID 34405727)
- resolvin D1 inhibits the reaction [[Cadmium Chloride results in increased lipid oxidation] which results in increased abundance of Malondialdehyde], in Hippocampus (PMID 34405727)
- resolvin D1 inhibits the reaction [Cadmium Chloride affects memory] (PMID 34405727)
- resolvin D1 inhibits the reaction [[Cadmium Chloride results in increased reactive oxygen species metabolic process] which results in increased abundance of Reactive Oxygen Species], in Hippocampus (PMID 34405727)
- [Cadmium Chloride affects resolvin biosynthetic process] which results in decreased abundance of resolvin D1, in Hippocampus (PMID 34405727)
- Docosahexaenoic Acids inhibits the reaction [[Cadmium Chloride affects resolvin biosynthetic process] which results in decreased abundance of resolvin D1], in Hippocampus (PMID 34405727)
- resolvin D1 inhibits the reaction [[Cadmium Chloride affects unsaturated fatty acid biosynthetic process] which results in decreased abundance of Docosahexaenoic Acids], in Hippocampus (PMID 34405727)
- [Tetrachlorodibenzodioxin results in increased unsaturated fatty acid metabolic process] which results in increased abundance of resolvin D1, in Liver (PMID 32387183)
